BAZ2B (bromodomain adjacent to zinc finger domain, 2B)
Signalling relations curated in SPIKE. Organism: Homo sapiens.

Interacts with: CTBP2 (IP) [PMID 16189514, 16713569]